Type: small molecule
Organism: Homo sapiens

Curated causal relations that act on it:
WARS1 (Tryptophan--tRNA ligase, cytoplasmic) up-regulates the quantity of [this small molecule] by chemical modification.
  Evidence (PMID 14660560; Homo sapiens): Aminoacyl-tRNA synthetases (aaRSs)1 are a family of ancient enzymes that catalyze amino acid activation by ATP and the subsequent aminoacylation to its cognate tRNA. Alternative splicing produces two forms of hTrpRS in human cells: full-length hTrpRS (residues 1-471) and mini-hTrpRS (residues 48-471)

tRNA(Trp) (small molecule) up-regulates the quantity of [this small molecule] as its precursor.
  Evidence (PMID 14660560; Homo sapiens): Aminoacyl-tRNA synthetases (aaRSs)1 are a family of ancient enzymes that catalyze amino acid activation by ATP and the subsequent aminoacylation to its cognate tRNA. Alternative splicing produces two forms of hTrpRS in human cells: full-length hTrpRS (residues 1-471) and mini-hTrpRS (residues 48-471)

tryptophan (small molecule) up-regulates the quantity of [this small molecule] as its precursor.
  Evidence (PMID 14660560; Homo sapiens): Aminoacyl-tRNA synthetases (aaRSs)1 are a family of ancient enzymes that catalyze amino acid activation by ATP and the subsequent aminoacylation to its cognate tRNA. Alternative splicing produces two forms of hTrpRS in human cells: full-length hTrpRS (residues 1-471) and mini-hTrpRS (residues 48-471)

EEF1A1 (Elongation factor 1-alpha 1) up-regulates [this small molecule] by relocalization.
  Evidence (PMID 23699257; Homo sapiens): During protein synthesis, eEF1A binds to and delivers aminoacylated tRNAs (aa-tRNAs) to the elongating ribosome (Fig. 1). GTP bound to eEF1A is hydrolyzed upon codon-anticodon match between an aa-tRNA in the A site of the ribosome and mRNA bound to the ribosome.

EEF1A1P5 (Putative elongation factor 1-alpha-like 3) up-regulates [this small molecule] by relocalization.
  Evidence (PMID 23699257; Homo sapiens): During protein synthesis, eEF1A binds to and delivers aminoacylated tRNAs (aa-tRNAs) to the elongating ribosome (Fig. 1). GTP bound to eEF1A is hydrolyzed upon codon-anticodon match between an aa-tRNA in the A site of the ribosome and mRNA bound to the ribosome.

EEF1A2 (Elongation factor 1-alpha 2) up-regulates [this small molecule] by relocalization.
  Evidence (PMID 23699257; Homo sapiens): During protein synthesis, eEF1A binds to and delivers aminoacylated tRNAs (aa-tRNAs) to the elongating ribosome (Fig. 1). GTP bound to eEF1A is hydrolyzed upon codon-anticodon match between an aa-tRNA in the A site of the ribosome and mRNA bound to the ribosome.

Regulated entity: Trp-tRNA(Trp)
Identifier: CHEBI:29159